acyl-CoA 15-desaturase
EC 1.14.19.13
Class: Oxidoreductases > Acting on paired donors, with incorporation or reduction of molecular oxygen > With oxidation of a pair of donors resulting in the reduction of O2 to two molecules of water
Systematic name: acyl-CoA,reduced acceptor:oxygen oxidoreductase (15,16 cis-dehydrogenating)
Also called: DES3 (gene name)

Reaction:
- (9Z,12Z)-hexadeca-9,12-dienoyl-CoA + reduced acceptor + O2 = (9Z,12Z,15Z)-hexadeca-9,12,15-trienoyl-CoA + acceptor + 2 H2O

Reactions in KEGG:
- (9Z,12Z)-Hexadeca-9,12-dienoyl-CoA + Reduced acceptor + Oxygen <=> (9Z,12Z)-Hexadeca-9,12,15-trienoyl-CoA + Acceptor + 2 H2O (R11643)

Substrates:
- (9Z,12Z)-hexadeca-9,12-dienoyl-CoA; reduced acceptor; O2

Products:
- (9Z,12Z,15Z)-hexadeca-9,12,15-trienoyl-CoA; acceptor; H2O

Comment:
- The enzyme, characterized from the the plant Sorghum bicolor, is involved in the biosynthesis of sorgoleone, an allelopathic compound produced in root hair cells. The enzyme inserts a cis double bond at carbon 15. When acting on its natural substrate, (9Z,12Z)-hexadeca-9,12-dienoyl-CoA, it produces a product with a terminal double bond.

Orthologs:
- acyl-CoA 15-desaturase (DES3, K21707)

History:
- EC 1.14.19.13 created 2015

References:
- Pan Z et al. Functional characterization of desaturases involved in the formation of the terminal double bond of an unusual 16:3Delta(9,12,150) fatty acid isolated from Sorghum bicolor root hairs. J Biol Chem 282:4326-35 (2007) PMID:17178719
